Kinetic measurements of one enzymatic reaction
Homo sapiens: arylsulfatase (EC 3.1.6.1).
  - forward direction; rate law Michaelis-Menten; recombinant; pH 5.6, 37 °C; Km(4-Nitrocatechol sulfate) 0.0042 M, concentration(4-Nitrocatechol sulfate) 0.001 to 0.015 M, Vmax 0.001058 mol s^-1 g^-1
Homo sapiens: arylsulfatase (EC 3.1.6.1), ARSG (Q96EG1). Source: Arylsulfatase G, a novel lysosomal sulfatase (PMID 18283100).
  - forward direction; inhibited by Phosphate
  - forward direction; inhibited by Phosphate; rate law Competitive inhibition; recombinant; pH 5.6, 37 °C; concentration(Phosphate) 0 to 0.0002 M, concentration(4-Nitrocatechol sulfate) 0.0028 to 0.0125 M, Ki(Phosphate) 1.7e-05 M
Homo sapiens: N-acetylgalactosamine-4-sulfatase (EC 3.1.6.12), ARSB (P15848). Source: Arylsulfatases of human-lung tumors transplanted into athymic mice. Cancer-associated modification of arylsulfatase B variant (PMID 6114860).
  - forward direction; tissue lung cancer cell; pH 6, 37.5 °C; Km(4-Nitrocatechol sulfate) 0.0026 M, concentration(4-Nitrocatechol sulfate) 0 to 0.05 M
  - forward direction; tissue lung cancer cell; pH 6, 37.5 °C; concentration(4-Nitrocatechol sulfate) 0 to 0.05 M, Km(4-Nitrocatechol sulfate) 0.0012 M
Homo sapiens: cerebroside-sulfatase (EC 3.1.6.8), ARSA (P15289). Source: Arylsulfatases of human-lung tumors transplanted into athymic mice. Cancer-associated modification of arylsulfatase B variant (PMID 6114860).
  - forward direction; tissue lung cancer cell; pH 5, 37.5 °C; concentration(4-Nitrocatechol sulfate) 0 to 0.01 M, Km(4-Nitrocatechol sulfate) 0.0006 M
Mus musculus: N-acetylgalactosamine-4-sulfatase (EC 3.1.6.12), Arsb (P50429). Source: Activity of some Hepatic Enzymes in Schistosomiasis and Concomitant Alteration of Arylsulfatase B (PMID 15469699).
  - forward direction; tissue liver; rate law Michaelis-Menten; pH 6, 37 °C; Km(4-Nitrocatechol sulfate) 0.0039 M, Vmax 2.283e-06 mol s^-1 g^-1, concentration(4-Nitrocatechol sulfate) 0.015 to 0.05 M
  - forward direction; tissue liver; rate law Michaelis-Menten; pH 7, 37 °C; Vmax 3.783e-06 mol s^-1 g^-1, Km(4-Nitrocatechol sulfate) 0.0032 M, concentration(4-Nitrocatechol sulfate) 0.015 to 0.05 M
Mus musculus: cerebroside-sulfatase (EC 3.1.6.8), Arsa (P50428). Source: Activity of some Hepatic Enzymes in Schistosomiasis and Concomitant Alteration of Arylsulfatase B (PMID 15469699).
  - forward direction; tissue liver; rate law Michaelis-Menten; pH 5, 37 °C; Km(4-Nitrocatechol sulfate) 0.001 M, concentration(4-Nitrocatechol sulfate) 0.0003 to 0.01 M, Vmax 5e-08 mol s^-1 g^-1
  - forward direction; tissue liver; rate law Michaelis-Menten; pH 5, 37 °C; Km(4-Nitrocatechol sulfate) 0.0005 M, concentration(4-Nitrocatechol sulfate) 0.0003 to 0.01 M, Vmax 5.333e-08 mol s^-1 g^-1

Reaction: H2O + 4-Nitrocatechol sulfate <-> Sulfate + 4-Nitrocatechol (SABIO-RK)
MetaNetX Reaction: MNXR133503
MetaCyc Reaction: RXN-20165